Sfrp4
Organism: Mus musculus
Protein name: Secreted frizzled-related sequence protein 4

Ligands in cell-cell communication lists:
- Wnt3 (Proto-oncogene Wnt-3): listed by NicheNet v1; predicted
- Wnt3a (Protein Wnt-3a): listed by NicheNet v1; predicted